Organism: Homo sapiens
Source: UniProt family, family

Members (12):
KRTAP4-1, KRTAP4-11, KRTAP4-12, KRTAP4-16, KRTAP4-2, KRTAP4-3, KRTAP4-4, KRTAP4-5, KRTAP4-6, KRTAP4-7, KRTAP4-8, KRTAP4-9

Category: KRTAP type 4